MIBiG BGC0002234: flavoglaucin

Organism: Aspergillus ruber CBS 135680 (NCBI taxon 1388766)
Biosynthetic class: PKS
Locus: KK088422.1, positions 222933-243870. Evidence linking the locus to the compound: Heterologous expression
Annotation: completeness unknown, quality questionable.

Compounds
flavoglaucin: SMILES CCCCCCCC1=C(O)C=C(CC=C(C)C)C(O)=C1C=O; database ids pubchem:119037, npatlas:NPA033320

Genes, in cluster order
EURHEDRAFT_499888 (EYE95336.1; 2403 aa, - strand): polyketide synthase. predicted role: biosynthetic; domain order PKS_KS(Iterative-KS) - PKS_AT - PKS_DH - PKS_ER - PKS_KR - PKS_PP
EURHEDRAFT_377419 (EYE95337.1; 477 aa, + strand): NAD(P)-binding protein. predicted role: biosynthetic, additional
EURHEDRAFT_455854 (EYE95338.1; 286 aa, - strand): NAD(P)-binding protein. predicted role: biosynthetic, additional
EURHEDRAFT_455792 (EYE95339.1; 538 aa, + strand): cytochrome P450. predicted role: biosynthetic, additional; domains p450
EURHEDRAFT_412154 (EYE95340.1; 497 aa, - strand): FAD-binding domain-containing protein. predicted role: biosynthetic, additional
EURHEDRAFT_515220 (EYE95341.1; 348 aa, + strand): NAD(P)-binding protein. predicted role: biosynthetic, additional; domain order NAD_binding_4
EURHEDRAFT_530727 (EYE95342.1; 434 aa, + strand): aromatic prenyltransferase. predicted role: biosynthetic; domains dmat
EURHEDRAFT_402538 (EYE95343.1; 415 aa, - strand): hypothetical protein

References: PMID 32134669